MNXR106071: Resistance-Nodulation-Cell Division (RND)

Reaction: hydrogencarbonate [side 1] + S-glutathionyl-ethacrynic-acid [side 1] + glycolithocholate [side 2] = hydrogencarbonate [side 2] + S-glutathionyl-ethacrynic-acid [side 2] + glycolithocholate [side 1]
Mass and charge balanced. Transport between compartments.
Compounds:
- hydrogencarbonate (MNXM1094693; chebi:17544), CHO3, charge -1, SMILES [H]OC(=O)[O-]
- S-glutathionyl-ethacrynic-acid (MNXM162248; biggM:HC02201), C23H27Cl2N3O9S, charge 0, SMILES C=C(CC)C(=O)C1=C(Cl)C(Cl)=C(OCC(=O)SC[C@H](NC(=O)CC[C@H](N)C(=O)O)C(=O)NCC(=O)O)C=C1
- glycolithocholate (MNXM736494; chebi:60008), C26H42NO4, charge -1, SMILES C[C@H](CCC(=O)NCC(=O)[O-])[C@H]1CC[C@H]2[C@@H]3CC[C@@H]4C[C@H](O)CC[C@]4(C)[C@H]3CC[C@]12C
EC numbers: 2.A.60.1.14

The same reaction in each source database:
- BiGG r2174 (Resistance-Nodulation-Cell Division (RND)): Bicarbonate [extracellular] + Glycolithocholate [cytosol] + S-glutathionyl-ethacrynic-acid [extracellular] = Bicarbonate [cytosol] + Glycolithocholate [extracellular] + S-glutathionyl-ethacrynic-acid [cytosol]
